Glycolysis in Staphylococcus aureus (strain JH9)

Class: Carbohydrate degradation

Sub-pathway: D-glyceraldehyde 3-phosphate and glycerone phosphate from D-glucose
Step 3 of 4: ATP-dependent 6-phosphofructokinase, gene pfkA (SaurJH9_1755), UniProt A5ITM2, EC 2.7.1.11
  beta-D-fructose 6-phosphate + ATP = beta-D-fructose 1,6-bisphosphate + ADP + H(+) [RHEA:16109]
  Cofactors: Mg(2+)
  Regulation: Allosterically activated by ADP and other diphosphonucleosides, and allosterically inhibited by phosphoenolpyruvate.
  Location: Cytoplasm
  Evidence for the pathway: by sequence model
Step 4 of 4: Fructose-bisphosphate aldolase class 1, gene fda (SaurJH9_2628), UniProt A5IW31, EC 4.1.2.13
  beta-D-fructose 1,6-bisphosphate = D-glyceraldehyde 3-phosphate + dihydroxyacetone phosphate [RHEA:14729]
  Evidence for the pathway: by sequence model

Sub-pathway: D-glyceraldehyde 3-phosphate from glycerone phosphate
Step 1 of 1: Triosephosphate isomerase, gene tpiA (SaurJH9_0799), UniProt A5IQX8, EC 5.3.1.1
  D-glyceraldehyde 3-phosphate = dihydroxyacetone phosphate [RHEA:18585]
  Location: Cytoplasm
  Evidence for the pathway: by sequence model

Sub-pathway: pyruvate from D-glyceraldehyde 3-phosphate
Step 2 of 5: Phosphoglycerate kinase, gene pgk (SaurJH9_0798), UniProt A5IQX7, EC 2.7.2.3
  (2R)-3-phosphoglycerate + ATP = (2R)-3-phospho-glyceroyl phosphate + ADP [RHEA:14801]
  Location: Cytoplasm
  Evidence for the pathway: by sequence model
Step 3 of 5: 2,3-bisphosphoglycerate-dependent phosphoglycerate mutase, gene gpmA (SaurJH9_2442), UniProt A5IVJ6, EC 5.4.2.11
  (2R)-2-phosphoglycerate = (2R)-3-phosphoglycerate [RHEA:15901]
  Evidence for the pathway: by sequence model
Step 4 of 5: Enolase, gene eno (SaurJH9_0801), UniProt A5IQY0, EC 4.2.1.11
  (2R)-2-phosphoglycerate = phosphoenolpyruvate + H2O [RHEA:10164]
  Cofactors: Mg(2+)
  Location: Cytoplasm. Secreted. Cell surface
  Evidence for the pathway: by sequence model
